Regulon: OhrR regulon
Organism: Pseudomonas aeruginosa PAO1
Source: CollecTF
Regulator gene: Q9HZZ4, transcriptional regulator

Repressed targets (2):
- ohrR (PA2849), transcriptional regulator: site AATTCATGCAC at NC_002516.2:3203360-3203370, Beta-gal reporter assay, DNAse footprinting, EMSA, PMID 20139188; site GTGCCCTACTT at NC_002516.2:3203372-3203382, Beta-gal reporter assay, DNAse footprinting, EMSA, PMID 20139188
- ohr (PA2850), organic hydroperoxide resistance protein: site ACTTCACGCAC at NC_002516.2:3203939-3203949, Beta-gal reporter assay, DNAse footprinting, EMSA, Northern blot, qRT-PCR [RNA], Site directed mutagenesis, PMID 20139188; site GCGCAAGAACT at NC_002516.2:3203959-3203969, Beta-gal reporter assay, DNAse footprinting, EMSA, Northern blot, qRT-PCR [RNA], Site directed mutagenesis, PMID 20139188
